Causal activity model. Organism: Danio rerio.

1. activity of sars1 [mutant phenotype: PMID 33351793]
   is causally upstream of or within regulation of angiogenesis [mutant phenotype: PMID 33351793]

Gene products: sars1

Model: regulation of angiogenesis enabled by sars1 (D.rerio)